RHEA:21248: RNA-directed RNA polymerase (part 8 of 13)

Enzyme classification: EC 2.7.7.48, RNA-directed RNA polymerase; EC 2.7.7.6, DNA-directed RNA polymerase
Equation: RNA(n) + a ribonucleoside 5'-triphosphate = RNA(n+1) + diphosphate
Participants:
- RNA(n): POLYMER:14527; formula H2O(C5H7O6PR)n, charge (0)(-1)n; polymer of CHEBI:140395
- a ribonucleoside 5'-triphosphate [nucleoside 5'-triphoshate(4−)]: CHEBI:61557; formula C5H8O13P3R, charge -4; SMILES *[C@@H]1O[C@H](COP(=O)([O-])OP(=O)([O-])OP(=O)([O-])[O-])[C@@H](O)[C@H]1O
- RNA(n+1): POLYMER:17342; formula H2O(C5H7O6PR)n+1, charge (0)(-1)n+1; polymer of CHEBI:140395
- diphosphate [diphosphate(3−)]: CHEBI:33019; formula HO7P2, charge -3; SMILES O=P([O-])([O-])OP(=O)([O-])O
Status: approved, chemically balanced.
Gene Ontology function: GO:0034062 5'-3' RNA polymerase activity
Cross-references: EcoCyc DNA-DIRECTED-RNA-POLYMERASE-RXN; MetaCyc DNA-DIRECTED-RNA-POLYMERASE-RXN; MetaCyc RNA-DIRECTED-RNA-POLYMERASE-RXN; KEGG R00444

- Methylobacterium radiotolerans (strain ATCC 27329 / DSM 1819 / JCM 2831 / NBRC 15690 / NCIMB 10815 / 0-1): rpoZ, DNA-directed RNA polymerase subunit omega (B1LTE4; by sequence model); rpoA, DNA-directed RNA polymerase subunit alpha (B1LWP9; by sequence model); rpoC, DNA-directed RNA polymerase subunit beta' (B1LY42; by sequence model); rpoB, DNA-directed RNA polymerase subunit beta (B1LY43; by sequence model)
- Methylobacterium sp. (strain 4-46): rpoA, DNA-directed RNA polymerase subunit alpha (B0UHU5; by sequence model); rpoC, DNA-directed RNA polymerase subunit beta' (B0UHX5; by sequence model); rpoB, DNA-directed RNA polymerase subunit beta (B0UHX6; by sequence model); rpoZ, DNA-directed RNA polymerase subunit omega (B0UN75; by sequence model)
- Methylocella silvestris (strain DSM 15510 / CIP 108128 / LMG 27833 / NCIMB 13906 / BL2): rpoA, DNA-directed RNA polymerase subunit alpha (B8EIT5; by sequence model); rpoZ, DNA-directed RNA polymerase subunit omega (B8EK21; by sequence model)
- Methylococcus capsulatus (strain ATCC 33009 / NCIMB 11132 / Bath): rpoA, DNA-directed RNA polymerase subunit alpha (Q605D7; by sequence model); rpoZ, DNA-directed RNA polymerase subunit omega (Q606J4; by sequence model); rpoC, DNA-directed RNA polymerase subunit beta' (Q60A05; by sequence model); rpoB, DNA-directed RNA polymerase subunit beta (Q60A06; by sequence model)
- Methylorubrum extorquens (strain CM4 / NCIMB 13688) (Methylobacterium extorquens): rpoB, DNA-directed RNA polymerase subunit beta (B7KN45; by sequence model); rpoC, DNA-directed RNA polymerase subunit beta' (B7KN46; by sequence model); rpoZ, DNA-directed RNA polymerase subunit omega (B7KVD3; by sequence model); rpoA, DNA-directed RNA polymerase subunit alpha (B7L0S5; by sequence model)
- Methylorubrum extorquens (strain PA1) (Methylobacterium extorquens): rpoZ, DNA-directed RNA polymerase subunit omega (A9VYZ2; by sequence model); rpoB, DNA-directed RNA polymerase subunit beta (A9W8N8; by sequence model); rpoC, DNA-directed RNA polymerase subunit beta' (A9W8N9; by sequence model)
- Methylorubrum populi (strain ATCC BAA-705 / NCIMB 13946 / BJ001) (Methylobacterium populi): rpoA, DNA-directed RNA polymerase subunit alpha (B1Z768; by sequence model); rpoB, DNA-directed RNA polymerase subunit beta (B1ZGS0; by sequence model); rpoC, DNA-directed RNA polymerase subunit beta' (B1ZGS1; by sequence model); rpoZ, DNA-directed RNA polymerase subunit omega (B1ZJQ8; by sequence model)
- Meyerozyma guilliermondii (strain ATCC 6260 / CBS 566 / DSM 6381 / JCM 1539 / NBRC 10279 / NRRL Y-324) (Yeast) (Candida guilliermondii): RPB1, DNA-directed RNA polymerase II subunit RPB1 (A5DCV3); RPB2, DNA-directed RNA polymerase II subunit RPB2 (A5DHT2)
- Micrococcus luteus (strain ATCC 4698 / DSM 20030 / JCM 1464 / CCM 169 / CCUG 5858 / IAM 1056 / NBRC 3333 / NCIMB 9278 / NCTC 2665 / VKM Ac-2230) (Micrococcus lysodeikticus): rpoC, DNA-directed RNA polymerase subunit beta' (C5CC70; by sequence model)
- Microcystis aeruginosa (strain NIES-843 / IAM M-2473): rpoC2, DNA-directed RNA polymerase subunit beta' (B0JGK8; by sequence model); rpoZ, DNA-directed RNA polymerase subunit omega (B0JNU3; by sequence model); rpoC1, DNA-directed RNA polymerase subunit gamma (B0JSN9; by sequence model)
- Micromonas pusilla reovirus (isolate Netherlands/2005) (MpRV): S2, RNA-directed RNA polymerase VP2 (Q1I0V0)
- Middelburg virus: Polyprotein nsP1234 (P03318; by sequence model)
- Middle East respiratory syndrome-related coronavirus (isolate United Kingdom/H123990006/2012) (MERS-CoV) (Betacoronavirus England 1): rep, Replicase polyprotein 1ab (K9N7C7; by sequence model)
- Mink astrovirus 1 (MAstV-1): ORF1, Non-structural polyprotein 1AB (Q80KJ7; by sequence model); ORF1, Non-structural polyprotein 1A (Q80KJ8)
- Mirafiori lettuce virus (isolate Lettuce/Netherlands/LS301-O) (MiLV) (Mirafiori lettuce big-vein virus): L, RNA-directed RNA polymerase L (Q8BCV9; by sequence model)
- Mobala mammarenavirus (isolate Rat/Central African Republic/Acar 3080/1983) (MOBV): L, RNA-directed RNA polymerase L (Q27YE5; by sequence model)
- Mokola virus (MOKV): L, Large structural protein (P0C568; by sequence model)
- Molluscum contagiosum virus subtype 1 (MOCV) (MCVI): RPO7, DNA-directed RNA polymerase 7 kDa subunit (Q98229)
- Monkeypox virus (MPXV): OPG066, DNA-directed RNA polymerase 30 kDa polypeptide (A0A7H0DN39; by similarity); OPG090, DNA-directed RNA polymerase 7 kDa subunit (A0A7H0DN62; by similarity); OPG105, DNA-directed RNA polymerase 147 kDa polypeptide (A0A7H0DN77; by similarity); OPG119, DNA-directed RNA polymerase 18 kDa subunit (A0A7H0DN91; by similarity); OPG131, DNA-directed RNA polymerase 19 kDa subunit (A0A7H0DNA3; by similarity); OPG151, DNA-directed RNA polymerase (A0A7H0DNC3; by similarity); OPG156, DNA-directed RNA polymerase 35 kDa subunit (A0A7H0DNC7; by similarity); OPG103, DNA-directed RNA polymerase 22 kDa subunit (M1L514; by similarity)
- Monkeypox virus (strain Zaire-96-I-16) (MPXV): RPO132, DNA-directed RNA polymerase 132 kDa polypeptide (Q8V4V3)
- Moorella thermoacetica (strain ATCC 39073 / JCM 9320): rpoB, DNA-directed RNA polymerase subunit beta (Q2RFN9; by sequence model); rpoC, DNA-directed RNA polymerase subunit beta' (Q2RFP0; by sequence model); rpoA, DNA-directed RNA polymerase subunit alpha (Q2RFS6; by sequence model); rpoZ, DNA-directed RNA polymerase subunit omega (Q2RK30; by sequence model)
- Morus indica (Mulberry): rpoA, DNA-directed RNA polymerase subunit alpha (Q09WY5; by sequence model); rpoB, DNA-directed RNA polymerase subunit beta (Q09X25; by sequence model); rpoC1, DNA-directed RNA polymerase subunit beta' (Q09X26; by sequence model); rpoC2, DNA-directed RNA polymerase subunit beta'' (Q09X27; by sequence model)
- Mosquito cell fusing agent (CFA flavivirus): Genome polyprotein (P33515; by sequence model)
- Mumps virus genotype A (strain Jeryl-Lynn) (MuV): L, RNA-directed RNA polymerase L (C0JJA4; by sequence model)
- Mumps virus genotype B (strain Miyahara vaccine) (MuV): L, RNA-directed RNA polymerase L (P30929; by sequence model)
- Mumps virus genotype N (strain L-Zagreb vaccine) (MuV): L, RNA-directed RNA polymerase L (Q5SC50; by sequence model)
- Murine coronavirus (strain 2) (MHV-2) (Murine hepatitis virus): rep, Replicase polyprotein 1ab (P0C6X8; by sequence model)
- Murine coronavirus (strain A59) (MHV-A59) (Murine hepatitis virus): rep, Replicase polyprotein 1ab (P0C6X9; by sequence model)
- Murine coronavirus (strain JHM) (MHV-JHM) (Murine hepatitis virus): rep, Replicase polyprotein 1ab (P0C6Y0; by sequence model)
- Murine pneumonia virus (strain 15) (MPV): L, RNA-directed RNA polymerase L (Q50EW2; by sequence model)
- Murray valley encephalitis virus (strain MVE-1-51) (MVEV): Genome polyprotein (P05769; by sequence model)
- Mushroom bacilliform virus (isolate Australia/AUS LF-1) (MBV): ORF3, RNA-directed RNA polymerase (Q9YPD5; by sequence model)
- Mycobacterium avium (strain 104): rpoZ, DNA-directed RNA polymerase subunit omega (A0QI28; by sequence model); rpoA, DNA-directed RNA polymerase subunit alpha (A0QKU5; by sequence model); rpoC, DNA-directed RNA polymerase subunit beta' (A0QL48; by sequence model); rpoB, DNA-directed RNA polymerase subunit beta (A0QL49; by sequence model)
- Mycobacterium bovis (strain ATCC BAA-935 / AF2122/97): rpoC, DNA-directed RNA polymerase subunit beta' (P0A675; by sequence model); rpoB, DNA-directed RNA polymerase subunit beta (P0A681; by sequence model); rpoA, DNA-directed RNA polymerase subunit alpha (P66702; by sequence model); rpoZ, DNA-directed RNA polymerase subunit omega (P66722)
- Mycobacterium bovis (strain BCG / Pasteur 1173P2): rpoB, DNA-directed RNA polymerase subunit beta (A1KGE7; by sequence model); rpoC, DNA-directed RNA polymerase subunit beta' (A1KGE8; by sequence model); rpoZ, DNA-directed RNA polymerase subunit omega (A1KIH9; by sequence model); rpoA, DNA-directed RNA polymerase subunit alpha (A1KPE3; by sequence model)
- Mycobacterium bovis (strain BCG / Tokyo 172 / ATCC 35737 / TMC 1019): rpoC, DNA-directed RNA polymerase subunit beta' (C1AL01; by sequence model); rpoZ, DNA-directed RNA polymerase subunit omega (C1AN35; by sequence model)
- Mycobacterium leprae (strain Br4923): rpoC, DNA-directed RNA polymerase subunit beta' (B8ZSC6; by sequence model); rpoB, DNA-directed RNA polymerase subunit beta (B8ZSC7; by sequence model); rpoZ, DNA-directed RNA polymerase subunit omega (B8ZUM0; by sequence model)
- Mycobacterium leprae (strain TN): rpoB, DNA-directed RNA polymerase subunit beta (P30760; by sequence model); rpoC, DNA-directed RNA polymerase subunit beta' (P30761; by sequence model); rpoZ, DNA-directed RNA polymerase subunit omega (Q9CCQ6); rpoA, DNA-directed RNA polymerase subunit alpha (Q9X798; by sequence model)
- Mycobacterium marinum (strain ATCC BAA-535 / M): rpoB, DNA-directed RNA polymerase subunit beta (B2HSJ3; by sequence model); rpoC, DNA-directed RNA polymerase subunit beta' (B2HSJ4; by sequence model)
- Mycobacterium sp. (strain JLS): rpoB, DNA-directed RNA polymerase subunit beta (A3PV78; by sequence model); rpoC, DNA-directed RNA polymerase subunit beta' (A3PV79; by sequence model); rpoA, DNA-directed RNA polymerase subunit alpha (A3PVL8; by sequence model)
- Mycobacterium sp. (strain KMS): rpoB, DNA-directed RNA polymerase subunit beta (A1UBJ3; by sequence model); rpoC, DNA-directed RNA polymerase subunit beta' (A1UBJ4; by sequence model); rpoA, DNA-directed RNA polymerase subunit alpha (A1UBY5; by sequence model)
- Mycobacterium sp. (strain MCS): rpoA, DNA-directed RNA polymerase subunit alpha (Q1BD08; by sequence model); rpoC, DNA-directed RNA polymerase subunit beta' (Q1BDE9; by sequence model); rpoB, DNA-directed RNA polymerase subunit beta (Q1BDF0; by sequence model)
- Mycobacterium tuberculosis (strain ATCC 25177 / H37Ra): rpoB, DNA-directed RNA polymerase subunit beta (A5U052; by sequence model); rpoC, DNA-directed RNA polymerase subunit beta' (A5U053; by sequence model); rpoZ, DNA-directed RNA polymerase subunit omega (A5U292; by sequence model); rpoA, DNA-directed RNA polymerase subunit alpha (A5U8D3; by sequence model)
- Mycobacterium tuberculosis (strain ATCC 25618 / H37Rv): rpoZ, DNA-directed RNA polymerase subunit omega (P9WGY5); rpoC, DNA-directed RNA polymerase subunit beta' (P9WGY7; by sequence model); rpoB, DNA-directed RNA polymerase subunit beta (P9WGY9; by sequence model); rpoA, DNA-directed RNA polymerase subunit alpha (P9WGZ1; by sequence model)
- Mycobacterium tuberculosis (strain CDC 1551 / Oshkosh): rpoZ, DNA-directed RNA polymerase subunit omega (P9WGY4); rpoC, DNA-directed RNA polymerase subunit beta' (P9WGY6; by sequence model); rpoB, DNA-directed RNA polymerase subunit beta (P9WGY8; by sequence model); rpoA, DNA-directed RNA polymerase subunit alpha (P9WGZ0; by sequence model)
- Mycobacterium ulcerans (strain Agy99): rpoB, DNA-directed RNA polymerase subunit beta (A0PM24; by sequence model); rpoC, DNA-directed RNA polymerase subunit beta' (A0PM25; by sequence model); rpoA, DNA-directed RNA polymerase subunit alpha (A0PMB7; by sequence model)
- Mycobacteroides abscessus (strain ATCC 19977 / DSM 44196 / CCUG 20993 / CIP 104536 / JCM 13569 / NCTC 13031 / TMC 1543 / L948) (Mycobacterium abscessus): rpoC, DNA-directed RNA polymerase subunit beta' (B1MH61; by sequence model)
- Mycolicibacterium gilvum (strain PYR-GCK) (Mycobacterium gilvum (strain PYR-GCK)): rpoC, DNA-directed RNA polymerase subunit beta' (A4T1P3; by sequence model); rpoB, DNA-directed RNA polymerase subunit beta (A4T1P4; by sequence model)
- Mycolicibacterium paratuberculosis (strain ATCC BAA-968 / K-10) (Mycobacterium paratuberculosis): rpoA, DNA-directed RNA polymerase subunit alpha (Q73S43; by sequence model); rpoC, DNA-directed RNA polymerase subunit beta' (Q73SE3; by sequence model); rpoB, DNA-directed RNA polymerase subunit beta (Q73SE4; by sequence model); rpoZ, DNA-directed RNA polymerase subunit omega (Q741G7; by sequence model)
- Mycolicibacterium peregrinum (Mycobacterium peregrinum): rpoB, DNA-directed RNA polymerase subunit beta (Q9RQZ7)
- Mycolicibacterium smegmatis (Mycobacterium smegmatis): rpoB, DNA-directed RNA polymerase subunit beta (Q50388; by sequence model)
- Mycolicibacterium smegmatis (strain ATCC 700084 / mc(2)155) (Mycobacterium smegmatis): rpoC, DNA-directed RNA polymerase subunit beta' (A0QS66; by sequence model); rpoA, DNA-directed RNA polymerase subunit alpha (A0QSL8; by sequence model); rpoZ, DNA-directed RNA polymerase subunit omega (A0QWT1; by sequence model); rpoB, DNA-directed RNA polymerase subunit beta (P60281; by sequence model)
- Mycolicibacterium vanbaalenii (strain DSM 7251 / JCM 13017 / BCRC 16820 / KCTC 9966 / NRRL B-24157 / PYR-1) (Mycobacterium vanbaalenii): rpoB, DNA-directed RNA polymerase subunit beta (A1T4J2; by sequence model); rpoC, DNA-directed RNA polymerase subunit beta' (A1T4J3; by sequence model); rpoA, DNA-directed RNA polymerase subunit alpha (A1T520; by sequence model); rpoZ, DNA-directed RNA polymerase subunit omega (A1T8H5; by sequence model)
- Mycoplasma capricolum subsp. capricolum (strain California kid / ATCC 27343 / NCTC 10154): rpoA, DNA-directed RNA polymerase subunit alpha (Q2SRH9; by sequence model); rpoC, DNA-directed RNA polymerase subunit beta' (Q2ST47; by sequence model); rpoB, DNA-directed RNA polymerase subunit beta (Q2ST48; by sequence model)
- Mycoplasma mobile (strain ATCC 43663 / 163K / NCTC 11711) (Mesomycoplasma mobile): rpoC, DNA-directed RNA polymerase subunit beta' (Q6KI08; by sequence model); rpoB, DNA-directed RNA polymerase subunit beta (Q6KI09; by sequence model); rpoA, DNA-directed RNA polymerase subunit alpha (Q6KI29; by sequence model)
- Mycoplasma mycoides subsp. mycoides SC (strain CCUG 32753 / NCTC 10114 / PG1): rpoC, DNA-directed RNA polymerase subunit beta' (Q6MRX5; by sequence model); rpoB, DNA-directed RNA polymerase subunit beta (Q6MRX6; by sequence model); rpoA, DNA-directed RNA polymerase subunit alpha (Q6MSP9; by sequence model)
- Mycoplasma sp: rpoA, DNA-directed RNA polymerase subunit alpha (P38018; by sequence model)
- Mycoplasmoides gallisepticum (strain R(low / passage 15 / clone 2)) (Mycoplasma gallisepticum): rpoB, DNA-directed RNA polymerase subunit beta (P47715; by sequence model); rpoC, DNA-directed RNA polymerase subunit beta' (P47716; by sequence model); rpoA, DNA-directed RNA polymerase subunit alpha (Q9RDV6; by sequence model)
- Mycoplasmoides genitalium (strain ATCC 33530 / DSM 19775 / NCTC 10195 / G37) (Mycoplasma genitalium): rpoA, DNA-directed RNA polymerase subunit alpha (P47423; by sequence model); rpoC, DNA-directed RNA polymerase subunit beta' (P47582; by sequence model); rpoB, DNA-directed RNA polymerase subunit beta (P47583; by sequence model)
- Mycoplasmoides pneumoniae (strain ATCC 29342 / M129 / Subtype 1) (Mycoplasma pneumoniae): rpoC, DNA-directed RNA polymerase subunit beta' (P75271; by sequence model); rpoB, DNA-directed RNA polymerase subunit beta (P78013; by sequence model); rpoA, DNA-directed RNA polymerase subunit alpha (Q50295; by sequence model)
- Mycoplasmopsis agalactiae (strain NCTC 10123 / CIP 59.7 / PG2) (Mycoplasma agalactiae): rpoC, DNA-directed RNA polymerase subunit beta' (A5IZ52; by sequence model)
- Mycoplasmopsis pulmonis (strain UAB CTIP) (Mycoplasma pulmonis): rpoA, DNA-directed RNA polymerase subunit alpha (Q98Q08; by sequence model); rpoB, DNA-directed RNA polymerase subunit beta (Q98Q23; by sequence model); rpoC, DNA-directed RNA polymerase subunit beta' (Q98Q24; by sequence model)
- Mycoplasmopsis synoviae (strain 53) (Mycoplasma synoviae): rpoA, DNA-directed RNA polymerase subunit alpha (Q4A5J0; by sequence model); rpoB, DNA-directed RNA polymerase subunit beta (Q4A5S7; by sequence model); rpoC, DNA-directed RNA polymerase subunit beta' (Q4A5S8; by sequence model)
- Myxococcus xanthus (strain DK1622): rpoZ, DNA-directed RNA polymerase subunit omega (Q1D2S6; by sequence model); rpoA, DNA-directed RNA polymerase subunit alpha (Q1D748; by sequence model); rpoC, DNA-directed RNA polymerase subunit beta' (Q1D7U2; by sequence model); rpoB, DNA-directed RNA polymerase subunit beta (Q1D7U3; by sequence model)
- Myxoma virus (strain Lausanne) (MYXV): OPG103, DNA-directed RNA polymerase 21 kDa subunit (P68546; by similarity); RPO7, DNA-directed RNA polymerase 7 kDa subunit (Q9Q8P6)
- Myxoma virus (strain Uriarra) (MYXV): OPG103, DNA-directed RNA polymerase 21 kDa subunit (P68547; by similarity)
- Nandina domestica (Heavenly bamboo): rpoA, DNA-directed RNA polymerase subunit alpha (Q09FS9; by sequence model); rpoB, DNA-directed RNA polymerase subunit beta (Q09FW9; by sequence model); rpoC1, DNA-directed RNA polymerase subunit beta' (Q09FX0; by sequence model); rpoC2, DNA-directed RNA polymerase subunit beta'' (Q09FX1; by sequence model)
- Nanoarchaeum equitans (strain Kin4-M): rpo10, DNA-directed RNA polymerase subunit Rpo10 (Q74MB5; by sequence model); rpo11, DNA-directed RNA polymerase subunit Rpo11 (Q74MN9; by sequence model)
- Narcissus mosaic virus (NMV): RNA replication protein (P15095; by sequence model)
- Nasturtium officinale (Watercress) (Rorippa nasturtium-aquaticum): rpoC2, DNA-directed RNA polymerase subunit beta'' (A4QLS3; by sequence model); rpoC1, DNA-directed RNA polymerase subunit beta' (A4QLS4; by sequence model); rpoB, DNA-directed RNA polymerase subunit beta (A4QLS5; by sequence model); rpoA, DNA-directed RNA polymerase subunit alpha (A4QLW5; by sequence model)
- Natranaerobius thermophilus (strain ATCC BAA-1301 / DSM 18059 / JW/NM-WN-LF): rpoC, DNA-directed RNA polymerase subunit beta' (B2A4D2; by sequence model); rpoA, DNA-directed RNA polymerase subunit alpha (B2A4Q0; by sequence model)
- Natronomonas pharaonis (strain ATCC 35678 / DSM 2160 / CIP 103997 / JCM 8858 / NBRC 14720 / NCIMB 2260 / Gabara) (Halobacterium pharaonis): rpo12, DNA-directed RNA polymerase subunit Rpo12 (Q3IMF0; by sequence model); rpo11, DNA-directed RNA polymerase subunit Rpo11 (Q3INY0; by sequence model); rpo10, DNA-directed RNA polymerase subunit Rpo10 (Q3IQT2; by sequence model); rpo3, DNA-directed RNA polymerase subunit Rpo3 (Q3IQT6; by sequence model)
- Nautilia profundicola (strain ATCC BAA-1463 / DSM 18972 / AmH): rpoZ, DNA-directed RNA polymerase subunit omega (B9L8H3; by sequence model)
- Ndumu virus (NDUV): Polyprotein P1234 (H6SU00; by sequence model)
- Neisseria gonorrhoeae (strain ATCC 700825 / FA 1090): rpoB, DNA-directed RNA polymerase subunit beta (Q5F5R5; by sequence model); rpoC, DNA-directed RNA polymerase subunit beta' (Q5F5R6; by sequence model); rpoA, DNA-directed RNA polymerase subunit alpha (Q5F5V2; by sequence model); rpoZ, DNA-directed RNA polymerase subunit omega (Q5F776; by sequence model)
- Neisseria gonorrhoeae (strain NCCP11945): rpoZ, DNA-directed RNA polymerase subunit omega (B4RN20; by sequence model); rpoB, DNA-directed RNA polymerase subunit beta (B4RQW2; by sequence model); rpoC, DNA-directed RNA polymerase subunit beta' (B4RQW3; by sequence model)
- Neisseria meningitidis serogroup A / serotype 4A (strain DSM 15465 / Z2491): rpoB, DNA-directed RNA polymerase subunit beta (P57009; by sequence model); rpoA, DNA-directed RNA polymerase subunit alpha (P66703; by sequence model); rpoZ, DNA-directed RNA polymerase subunit omega (P66723); rpoC, DNA-directed RNA polymerase subunit beta' (Q9JX03; by sequence model)
- Neisseria meningitidis serogroup B (strain ATCC BAA-335 / MC58): rpoA, DNA-directed RNA polymerase subunit alpha (P66704; by sequence model); rpoZ, DNA-directed RNA polymerase subunit omega (P66724); rpoB, DNA-directed RNA polymerase subunit beta (Q59622; by sequence model); rpoC, DNA-directed RNA polymerase subunit beta' (Q9K1J1; by sequence model)
- Neisseria meningitidis serogroup C (strain 053442): rpoZ, DNA-directed RNA polymerase subunit omega (A9M1N1; by sequence model); rpoC, DNA-directed RNA polymerase subunit beta' (A9M3X3; by sequence model)
- Neisseria meningitidis serogroup C / serotype 2a (strain ATCC 700532 / DSM 15464 / FAM18): rpoB, DNA-directed RNA polymerase subunit beta (A1KRG6; by sequence model); rpoC, DNA-directed RNA polymerase subunit beta' (A1KRG7; by sequence model); rpoA, DNA-directed RNA polymerase subunit alpha (A1KRJ9; by sequence model); rpoZ, DNA-directed RNA polymerase subunit omega (A1KV69; by sequence model)
- Neorickettsia risticii (Ehrlichia risticii): rpoB, DNA-directed RNA polymerase subunit beta (Q93MK8; by sequence model)
- Neospora caninum (Coccidian parasite): rpoB, DNA-directed RNA polymerase subunit beta (Q9NJN5)
- Nephroselmis olivacea (Green alga): rpoC2, DNA-directed RNA polymerase subunit beta'' (Q9TL04; by sequence model); rpoC1, DNA-directed RNA polymerase subunit beta' (Q9TL05; by sequence model); rpoB, DNA-directed RNA polymerase subunit beta (Q9TL06; by sequence model); rpoA, DNA-directed RNA polymerase subunit alpha (Q9TL28; by sequence model)
- Neurospora crassa: Probable DNA-directed RNA polymerase (P33540; by sequence model)
- Neurospora crassa (strain ATCC 24698 / 74-OR23-1A / CBS 708.71 / DSM 1257 / FGSC 987): acr-2, DNA-directed RNA polymerase I subunit RPA2 (O74633; physiological direction left-to-right; by similarity); cyt-5, DNA-directed RNA polymerase, mitochondrial (P38671; by sequence model)
- Neurospora intermedia: Probable DNA-directed RNA polymerase (P33541; by sequence model)
- Newcastle disease virus (strain Beaudette C/45) (NDV): L, RNA-directed RNA polymerase L (P11205; by sequence model)
- Newcastle disease virus (strain Chicken/United States/B1/48) (NDV): L, RNA-directed RNA polymerase L (Q9DLD3; by sequence model)
- Nicotiana sylvestris (Wood tobacco) (South American tobacco): RPOT3, DNA-directed RNA polymerase 3, chloroplastic (P69242; by sequence model); rpoB, DNA-directed RNA polymerase subunit beta (Q3C1G7; by sequence model); rpoC1, DNA-directed RNA polymerase subunit beta' (Q3C1G8; by sequence model); rpoC2, DNA-directed RNA polymerase subunit beta'' (Q3C1G9; by sequence model); rpoA, DNA-directed RNA polymerase subunit alpha (Q3C1M3; by sequence model); RPOT2, DNA-directed RNA polymerase 2, chloroplastic/mitochondrial (Q8VWF8; by sequence model); RPOT1, DNA-directed RNA polymerase 1, mitochondrial (Q93Y94; by sequence model)
- Nicotiana tabacum (Common tobacco): rpoA, DNA-directed RNA polymerase subunit alpha (P06269; by sequence model); rpoB, DNA-directed RNA polymerase subunit beta (P06271; by sequence model); rpoC1, DNA-directed RNA polymerase subunit beta' (P12116; by sequence model); rpoC2, DNA-directed RNA polymerase subunit beta'' (P38550; by sequence model); RPOT3-SYL, DNA-directed RNA polymerase 3A, chloroplastic (P69243; by sequence model); RPOT3-TOM, DNA-directed RNA polymerase 3B, chloroplastic (Q8L6J1; by sequence model); RPOT2-SYL, DNA-directed RNA polymerase 2A (Q8L6J2; by sequence model); RPOT2-TOM, DNA-directed RNA polymerase 2B, chloroplastic/mitochondrial (Q8L6J3; by sequence model); RPOT1-SYL, DNA-directed RNA polymerase 1A (Q8L6J4); RPOT1-TOM, DNA-directed RNA polymerase 1B, mitochondrial (Q8L6J5; by sequence model)
- Nicotiana tomentosiformis (Tobacco): rpoA, DNA-directed RNA polymerase subunit alpha (Q33C00; by sequence model); rpoB, DNA-directed RNA polymerase subunit beta (Q33C46; by sequence model); rpoC1, DNA-directed RNA polymerase subunit beta' (Q33C47; by sequence model); rpoC2, DNA-directed RNA polymerase subunit beta'' (Q33C48; by sequence model)
- Nipah virus: L, RNA-directed RNA polymerase L (Q997F0; by sequence model)
- Nitratidesulfovibrio vulgaris (strain ATCC 29579 / DSM 644 / CCUG 34227 / NCIMB 8303 / VKM B-1760 / Hildenborough) (Desulfovibrio vulgaris): rpoZ, DNA-directed RNA polymerase subunit omega (Q725M7; by sequence model); rpoC, DNA-directed RNA polymerase subunit beta' (Q727C6; by sequence model); rpoB, DNA-directed RNA polymerase subunit beta (Q727C7; by sequence model); rpoA, DNA-directed RNA polymerase subunit alpha (Q72CF4; by sequence model)
- Nitratidesulfovibrio vulgaris (strain DP4) (Desulfovibrio vulgaris): rpoZ, DNA-directed RNA polymerase subunit omega (A1V9Q4; by sequence model); rpoC, DNA-directed RNA polymerase subunit beta' (A1VAJ5; by sequence model); rpoB, DNA-directed RNA polymerase subunit beta (A1VAJ6; by sequence model); rpoA, DNA-directed RNA polymerase subunit alpha (A1VE90; by sequence model)
- Nitratidesulfovibrio vulgaris (strain DSM 19637 / Miyazaki F) (Desulfovibrio vulgaris): rpoB, DNA-directed RNA polymerase subunit beta (B8DLM7; by sequence model); rpoA, DNA-directed RNA polymerase subunit alpha (B8DNK9; by sequence model); rpoZ, DNA-directed RNA polymerase subunit omega (B8DQW7; by sequence model)
- Nitratiruptor sp. (strain SB155-2): rpoA, DNA-directed RNA polymerase subunit alpha (A6Q1K4; by sequence model); rpoB, DNA-directed RNA polymerase subunit beta (A6Q1M3; by sequence model); rpoC, DNA-directed RNA polymerase subunit beta' (A6Q1M4; by sequence model); rpoZ, DNA-directed RNA polymerase subunit omega (A6Q312; by sequence model)
- Nitrobacter hamburgensis (strain DSM 10229 / NCIMB 13809 / X14): rpoZ, DNA-directed RNA polymerase subunit omega (Q1QL49; by sequence model); rpoA, DNA-directed RNA polymerase subunit alpha (Q1QN06; by sequence model); rpoC, DNA-directed RNA polymerase subunit beta' (Q1QN43; by sequence model); rpoB, DNA-directed RNA polymerase subunit beta (Q1QN44; by sequence model)
- Nitrobacter winogradskyi (strain ATCC 25391 / DSM 10237 / CIP 104748 / NCIMB 11846 / Nb-255): rpoZ, DNA-directed RNA polymerase subunit omega (Q3SRA8; by sequence model); rpoA, DNA-directed RNA polymerase subunit alpha (Q3SSU2; by sequence model); rpoC, DNA-directed RNA polymerase subunit beta' (Q3SSX9; by sequence model); rpoB, DNA-directed RNA polymerase subunit beta (Q3SSY0; by sequence model)
- Nitrosococcus oceani (strain ATCC 19707 / BCRC 17464 / JCM 30415 / NCIMB 11848 / C-107): rpoB, DNA-directed RNA polymerase subunit beta (Q3J8Q7; by sequence model); rpoC, DNA-directed RNA polymerase subunit beta' (Q3J8Q8; by sequence model); rpoA, DNA-directed RNA polymerase subunit alpha (Q3J8T8; by sequence model); rpoZ, DNA-directed RNA polymerase subunit omega (Q3JBT2; by sequence model)
- Nitrosomonas europaea (strain ATCC 19718 / CIP 103999 / KCTC 2705 / NBRC 14298): rpoZ, DNA-directed RNA polymerase subunit omega (Q82SQ2; by sequence model); rpoB, DNA-directed RNA polymerase subunit beta (Q82T75; by sequence model); rpoC, DNA-directed RNA polymerase subunit beta' (Q82T76; by sequence model); rpoA, DNA-directed RNA polymerase subunit alpha (Q82X69; by sequence model)
- Nitrosomonas eutropha (strain DSM 101675 / C91 / Nm57): rpoZ, DNA-directed RNA polymerase subunit omega (Q0AD35; by sequence model); rpoB, DNA-directed RNA polymerase subunit beta (Q0AF53; by sequence model); rpoC, DNA-directed RNA polymerase subunit beta' (Q0AF54; by sequence model); rpoA, DNA-directed RNA polymerase subunit alpha (Q0AIH1; by sequence model)
- Nitrosopumilus maritimus (strain SCM1): rpo5, DNA-directed RNA polymerase subunit Rpo5 (A9A458; by sequence model)
- Nitrosospira multiformis (strain ATCC 25196 / NCIMB 11849 / C 71): rpoA, DNA-directed RNA polymerase subunit alpha (Q2YAX2; by sequence model); rpoC, DNA-directed RNA polymerase subunit beta' (Q2YB04; by sequence model); rpoB, DNA-directed RNA polymerase subunit beta (Q2YB05; by sequence model); rpoZ, DNA-directed RNA polymerase subunit omega (Q2YD11; by sequence model)
- Nocardia farcinica (strain IFM 10152): rpoB2, DNA-directed RNA polymerase subunit beta 2 (Q5YPE0; by sequence model); rpoC, DNA-directed RNA polymerase subunit beta' (Q5YPE1; by sequence model); rpoB1, DNA-directed RNA polymerase subunit beta 1 (Q5YQP4; by sequence model); rpoZ, DNA-directed RNA polymerase subunit omega (Q5YTM8; by sequence model); rpoA, DNA-directed RNA polymerase subunit alpha (Q5Z1K9; by sequence model)
- Nocardioides sp. (strain ATCC BAA-499 / JS614): rpoB, DNA-directed RNA polymerase subunit beta (A1SEK1; by sequence model); rpoC, DNA-directed RNA polymerase subunit beta' (A1SEK2; by sequence model); rpoZ, DNA-directed RNA polymerase subunit omega (A1SJF7; by sequence model); rpoA, DNA-directed RNA polymerase subunit alpha (A1SNI8; by sequence model)
- Nodamura virus (strain Mag115) (NoV): RNA-directed RNA polymerase (Q9IMM4; physiological direction left-to-right; by sequence model)
- Nora virus: ORF2, Replication polyprotein (Q27YG9; by sequence model)
- Norovirus (strain Human/NoV/United States/Norwalk/1968/GI) (Hu/NV/NV/1968/US): ORF1, Genome polyprotein (Q83883; by sequence model)
- Nostoc commune: rpoC1, DNA-directed RNA polymerase subunit gamma (P14563; by sequence model); rpoC2, DNA-directed RNA polymerase subunit beta' (P14564; by similarity)
- Nostoc punctiforme (strain ATCC 29133 / PCC 73102): rpoZ, DNA-directed RNA polymerase subunit omega (B2IUW7; by sequence model); rpoC1, DNA-directed RNA polymerase subunit gamma (B2J199; by sequence model); rpoC2, DNA-directed RNA polymerase subunit beta' (B2J1A0; by sequence model)
- Nostoc sp. (strain PCC 7120 / SAG 25.82 / UTEX 2576): rpoB, DNA-directed RNA polymerase subunit beta (P22703; by sequence model); rpoC1, DNA-directed RNA polymerase subunit gamma (P22704; by sequence model); rpoC2, DNA-directed RNA polymerase subunit beta' (P22705; by sequence model); rpoZ, DNA-directed RNA polymerase subunit omega (Q8YNB9; by sequence model); rpoA, DNA-directed RNA polymerase subunit alpha (Q8YPK3; by sequence model)
- Novosphingobium aromaticivorans (strain ATCC 700278 / DSM 12444 / CCUG 56034 / CIP 105152 / NBRC 16084 / F199): rpoA, DNA-directed RNA polymerase subunit alpha (Q2G5B0; by sequence model); rpoZ, DNA-directed RNA polymerase subunit omega (Q2GC33; by sequence model); rpoB, DNA-directed RNA polymerase subunit beta (Q2GCD7; by sequence model); rpoC, DNA-directed RNA polymerase subunit beta' (Q2GCD8; by sequence model)
- Nudaurelia capensis beta virus (isolate Pine emperor moth/South Africa) (NbetaV): Methyltransferase/helicase/RNA-directed RNA polymerase (Q9YRB3)
- Nuphar advena (Common spatterdock) (Nuphar lutea subsp. advena): rpoC1, DNA-directed RNA polymerase subunit beta' (A1XFU6; by sequence model)
- Nymphaea alba (White water-lily) (Castalia alba): rpoA, DNA-directed RNA polymerase subunit alpha (Q6EW20; by sequence model); rpoB, DNA-directed RNA polymerase subunit beta (Q6EW56; by sequence model); rpoC1, DNA-directed RNA polymerase subunit beta' (Q6EW57; by sequence model); rpoC2, DNA-directed RNA polymerase subunit beta'' (Q6EW58; by sequence model)
- O'nyong-nyong virus (strain Gulu) (ONNV): Polyprotein P1234 (P13886; by sequence model)
- O'nyong-nyong virus (strain Igbo Ora) (ONNV) (Igbo Ora virus): Polyprotein P1234 (O90370; by sequence model)
- O'nyong-nyong virus (strain SG650) (ONNV): Polyprotein P1234 (O90368; by sequence model)
- Oat chlorotic stunt virus (isolate United Kingdom) (OCSV): ORF1, RNA-directed RNA polymerase (Q83927; by sequence model)
- Oceanobacillus iheyensis (strain DSM 14371 / CIP 107618 / JCM 11309 / KCTC 3954 / HTE831): rpoZ, DNA-directed RNA polymerase subunit omega (Q8ER27; by sequence model); rpoY, DNA-directed RNA polymerase subunit epsilon (Q8ER97; by sequence model); rpoA, DNA-directed RNA polymerase subunit alpha (Q8ETV9; by sequence model); rpoC, DNA-directed RNA polymerase subunit beta' (Q8ETY7; by sequence model); rpoB, DNA-directed RNA polymerase subunit beta (Q8ETY8; by sequence model)
- Odontoglossum ringspot virus (isolate Korean Cy) (ORSV-Cy): Replicase large subunit (P89659; by sequence model)
- Odontoglossum ringspot virus (isolate Singapore 1) (ORSV): Replicase large subunit (Q84133; by sequence model)
- Oedogonium cardiacum (Filamentous green alga): rpoC1, DNA-directed RNA polymerase subunit beta' (B2X1Z3; by sequence model); rpoC2, DNA-directed RNA polymerase subunit beta'' (B2X1Z4; by sequence model)
- Oenococcus oeni (Leuconostoc oenos): rpoC, DNA-directed RNA polymerase subunit beta' (P95405; by sequence model)
- Oenococcus oeni (strain ATCC BAA-331 / PSU-1): rpoB, DNA-directed RNA polymerase subunit beta (Q04E85; by sequence model); rpoC, DNA-directed RNA polymerase subunit beta' (Q04E86; by sequence model); rpoZ, DNA-directed RNA polymerase subunit omega (Q04EL5; by sequence model); rpoA, DNA-directed RNA polymerase subunit alpha (Q04G60; by sequence model)
- Oenothera argillicola (Appalachian evening primrose): rpoC1, DNA-directed RNA polymerase subunit beta' (B0Z4M6; by sequence model); rpoC2, DNA-directed RNA polymerase subunit beta'' (B0Z4M7; by sequence model)
- Oenothera berteroana (Bertero's evening primrose): RNA-directed DNA polymerase homolog (P31843)
- Oenothera biennis (German evening primrose) (Onagra biennis): rpoC1, DNA-directed RNA polymerase subunit beta' (B0Z4W0; by sequence model); rpoC2, DNA-directed RNA polymerase subunit beta'' (B0Z4W1; by sequence model)
- Oenothera elata subsp. hookeri (Hooker's evening primrose) (Oenothera hookeri): rpoA, DNA-directed RNA polymerase subunit alpha (Q9MTJ3; by sequence model); rpoC2, DNA-directed RNA polymerase subunit beta'' (Q9MTM3; by sequence model); rpoC1, DNA-directed RNA polymerase subunit beta' (Q9MTM4; by sequence model); rpoB, DNA-directed RNA polymerase subunit beta (Q9MTM5; by sequence model)
- Oenothera glazioviana (Large-flowered evening primrose) (Oenothera erythrosepala): rpoC1, DNA-directed RNA polymerase subunit beta' (B0Z544; by sequence model); rpoC2, DNA-directed RNA polymerase subunit beta'' (B0Z545; by sequence model)
- Oenothera parviflora (Small-flowered evening primrose) (Oenothera cruciata): rpoC1, DNA-directed RNA polymerase subunit beta' (B0Z5C8; by sequence model); rpoC2, DNA-directed RNA polymerase subunit beta'' (B0Z5C9; by sequence model)
- Oleidesulfovibrio alaskensis (strain ATCC BAA-1058 / DSM 17464 / G20) (Desulfovibrio alaskensis): rpoC, DNA-directed RNA polymerase subunit beta' (Q30X04; by sequence model); rpoB, DNA-directed RNA polymerase subunit beta (Q30X05; by sequence model); rpoA, DNA-directed RNA polymerase subunit alpha (Q30Z68; by sequence model); rpoZ, DNA-directed RNA polymerase subunit omega (Q316U8; by sequence model)
- Olimarabidopsis pumila (Dwarf rocket) (Arabidopsis griffithiana): rpoC2, DNA-directed RNA polymerase subunit beta'' (A4QJS3; by sequence model); rpoC1, DNA-directed RNA polymerase subunit beta' (A4QJS4; by sequence model); rpoB, DNA-directed RNA polymerase subunit beta (A4QJS5; by sequence model); rpoA, DNA-directed RNA polymerase subunit alpha (A4QJW3; by sequence model)
- Olive latent virus 2 (isolate Italy) (OLV-2): ORF2a, RNA-directed RNA polymerase 2a (Q83944; by sequence model)
- Oliveros mammarenavirus (isolate Mouse/Argentina/RIID 3229/1990) (OLVV): L, RNA-directed RNA polymerase L (Q6XQH7; by sequence model)
- Oltmannsiellopsis viridis (Marine flagellate) (Oltmannsiella viridis): rpoB, DNA-directed RNA polymerase subunit beta (Q20EX1; by sequence model); rpoC1, DNA-directed RNA polymerase subunit beta' (Q20EX2; by sequence model); rpoC2, DNA-directed RNA polymerase subunit beta'' (Q20EX3; by sequence model); rpoA, DNA-directed RNA polymerase subunit alpha (Q20F02)
- Omsk hemorrhagic fever virus (OHFV): Genome polyprotein (Q7T6D2; by sequence model)
- Onion yellows phytoplasma (strain OY-M): rpoC, DNA-directed RNA polymerase subunit beta' (Q6YQW2; by sequence model); rpoB, DNA-directed RNA polymerase subunit beta (Q6YQW3; by sequence model); rpoA, DNA-directed RNA polymerase subunit alpha (Q6YQZ5; by sequence model)
- Ononis yellow mosaic virus: Non-structural replication polyprotein (P20127; by sequence model)
- Opitutus terrae (strain DSM 11246 / JCM 15787 / PB90-1): rpoC, DNA-directed RNA polymerase subunit beta' (B1ZPB7; by sequence model)
- Orgyia pseudotsugata multicapsid polyhedrosis virus (OpMNPV): LEF-8, Probable DNA-directed RNA polymerase subunit beta (O12934)
- Orientia tsutsugamushi (strain Boryong) (Rickettsia tsutsugamushi): rpoC, DNA-directed RNA polymerase subunit beta' (A5CC92; by sequence model); rpoB, DNA-directed RNA polymerase subunit beta (A5CC93; by sequence model); rpoA, DNA-directed RNA polymerase subunit alpha (A5CCI9; by sequence model)
- Orientia tsutsugamushi (strain Ikeda) (Rickettsia tsutsugamushi): rpoA, DNA-directed RNA polymerase subunit alpha (B3CT29; by sequence model); rpoC, DNA-directed RNA polymerase subunit beta' (B3CV54; by sequence model)
- Ornithogalum mosaic virus: Genome polyprotein (P20234; by sequence model)
- Oryza nivara (Indian wild rice) (Oryza sativa f. spontanea): rpoA, DNA-directed RNA polymerase subunit alpha (Q6ENE2; by sequence model); rpoC2, DNA-directed RNA polymerase subunit beta'' (Q6ENI2; by sequence model); rpoC1, DNA-directed RNA polymerase subunit beta' (Q6ENI3; by sequence model); rpoB, DNA-directed RNA polymerase subunit beta (Q6ENI4; by sequence model)
